Yeast telomere maintenance is globally controlled by programmed ribosomal frameshifting and the nonsense-mediated mRNA decay pathway
Yeast telomere maintenance is globally controlled by programmed ribosomal frameshifting and the nonsense-mediated mRNA decay pathway. Vivek M. Advani, et al. Translation (Austin). 2013;1(1):e24418. PMC3908577, F5

Figure 5. Model: telomerase recruitment to uncapped telomeres is controlled by the relative stoichiometries of telomerase components. Yeast telomeres exist in a range of states, from fully capped and full length to uncapped and short. As telomeres age, they progressively shorten, and at some point reach an intermediate, uncapped status, recruiting the MRX+Tel1p complex. Tel1p phosphorylates Cdc13p (part of the Cdc13, Stn1, Ten1 comples shown as TSC), promoting telomerase recruitment through Est1p, and inducing checkpoint arrest at the G2/M boundary. Telomerase recruitment stimulates telomere repair (up arrow on left), and releases cells from checkpoint arrest. Failure to recruit telomerase leads to further telomere shortening (down arrow on right), where they eventually resemble double-stranded breaks (DSB-like). These short telomeres also promote checkpoint arrest, but since they cannot recruit telomerase they enter crisis. Recruitment of the DSB repair machinery promotes chromosome end joining in some cells, where homologous recombination is used to amplify telomere sequences enabling checkpoint bypass. We propose that maintaining the correct stoichiometric ratios of telomerase components is critical for telomerase recruitment and telomere length homeostasis. Alteration in the expression of one of these factors, e.g., overexpression of Est2p by ablation of -1 PRF, weakly inhibits telomerase recruitment resulting in accumulation of shorter, intermediate length telomeres and accumulation of cells arrested at G2/M. Overexpression of all of these factors by inactivation of NMD has strong dominant-negative effects on telomerase recruitment, increasing the proportion of cells with short telomeres with similarly strong cell cycle effects.

Text mining of the figure suggests these Homo sapiens genes: RIF1, INSL6, LRIF1, RAP1A, RABGEF1, TERF2IP, RAP1B, ATM, SULT1E1, TERT, SLC12A3, TSC1, TESC, TSC2, DLG3, ABCG2, RAD17, ATR, RAD9A, ETV6
